Oxaliplatin
Cavia porcellus, Comparative Toxicogenomics Database, MeSH D000077150

Oxaliplatin results in increased secretion of protein:
- CALCA (PMID 21481532)

Oxaliplatin results in increased activity of protein:
- TRPA1 (PMID 21481532)
